Reaction: 6-Hydroxyflavone (MNXM14978) + O2 (MNXM735438) + NADPH (MNXM738702) = 4',2,6,7-tetrahydroxyisoflavone (MNXM484612) + NADP(+) (MNXM5) + H2O (WATER)
Not balanced or not checked.

The same reaction in each source database:
- ModelSEED: NADPH + O2 + H+ + 6-hydroxyflavone = H2O + NADP + 4',2,6,7-tetrahydroxyisoflavone

Names: Isoflavone synthase; RXN2GG-5227.c
EC numbers: 1.14.13.-
Source identifiers: ModelSEED rxn28820
MetaNetX MNXR178540
